A compound

Properties:
Formula: C20H32O
Exact mass: 288.2453
Mol weight: 288.47

Reactions:
this compound + Acceptor <=> Retinol + Reduced acceptor (R07163, EC 1.3.99.23)

Pathways:
Retinol metabolism (map00830)

Classification:
Lipids > PR  Prenol lipids > PR01 Isoprenoids > PR0109 Retinoids

This compound is all-trans-13,14-Dihydroretinol.
KEGG compound C15492
Also called: 13,14-Dihydroretinol

Cross-references:
PubChem: 17396484
ChEBI: 52075
LIPIDMAPS: LMPR01090047
J-GLOBAL: J2.127.566B
